# Hangekobokuto extract (JP18)
KEGG drug D07032
Also called: Hangekobokuto

## Properties
  Component: Pinellia tuber, Poria sclerotium, Magnolia bark, Perilla herb, Ginger

## Efficacy
  Analgesic, Antiasthmatic, Antiedemic, Anti-emetic, Anti-inflammatory, Antitussive, Sedative-hypnotic, Stomachic

## Classification
  Therapeutic category of drugs in Japan > 5  Crude drugs and Chinese medicine formulations > 52  Traditional Chinese medicines > 520  Traditional Chinese medicines > 5200  Traditional Chinese medicines
  Classification of Japanese OTC drugs > Kampo preparations > 78 Kampo formulas (210 formulas)
  Risk category of Japanese OTC drugs > Second-class OTC drugs > TCM formulas > Hangekobokuto
  Traditional Chinese Medicine in Japan > Formulas > Formulas for Qi > Formulas for regulating Qi
  Traditional Chinese Medicine in Japan > Formulas > Formulas for dampness > Cough suppressant and expectorant formulas
  Drugs listed in the Japanese Pharmacopoeia > Crude drugs

## Comment
  Therapeutic category: 5200
  Product: D07032<JP>

## Cross-references
  PubChem: 51091374
